Reaction: alpha-D-mannopyranose + 2,4-dinitrophenol = 2,4-Dinitrophenyl alpha-D-mannoside + H2O
Not balanced or not checked.
Compounds:
- alpha-D-mannopyranose (MNXM1364106; chebi:28729), C6H12O6, charge 0, SMILES OC[C@H]1O[C@H](O)[C@@H](O)[C@@H](O)[C@@H]1O
- 2,4-dinitrophenol (MNXM34532; chebi:84561), C6H3N2O5, charge -1, SMILES O=[N+]([O-])C1=CC=C([O-])C([N+](=O)[O-])=C1
- 2,4-Dinitrophenyl alpha-D-mannoside (MNXM165619; sabiorkM:21352)
- H2O (WATER; mnx:WATER), H2O, charge 0, SMILES [H]O[H]

The same reaction in each source database:
- SABIO-RK: H2O + 2,4-Dinitrophenyl alpha-D-mannoside = alpha-D-Mannose + 2,4-Dinitrophenol

Names: mannosyl-oligosaccharide 1,3-1,6-alpha-mannosidase
EC numbers: 3.2.1.114 (mannosyl-oligosaccharide 1,3-1,6-alpha-mannosidase)
Source identifiers: SABIO-RK 7254
MetaNetX MNXR133325
